MUC5B: innate immunity interactions
Curated in InnateDB. Organism: Homo sapiens.

CREB1 physically associates with MUC5B promoter (physical association; MUC5B DNA). chromatin immunoprecipitation assay, lymphocyte, bone marrow, PMID 21832046